S-adenosyl-L-methionine biosynthesis in Shewanella baltica (strain OS185)

Class: Amino-acid biosynthesis

Sub-pathway: S-adenosyl-L-methionine from L-methionine
Step 1 of 1: S-adenosylmethionine synthase, gene metK (Shew185_3541), UniProt A6WS79, EC 2.5.1.6
  L-methionine + ATP + H2O = S-adenosyl-L-methionine + phosphate + diphosphate [RHEA:21080]
  Cofactors: Mg(2+), K(+)
  Location: Cytoplasm
  Function: Catalyzes the formation of S-adenosylmethionine (AdoMet) from methionine and ATP. The overall synthetic reaction is composed of two sequential steps, AdoMet formation and the subsequent tripolyphosphate hydrolysis which occurs prior to release of AdoMet from the enzyme.
  Evidence for the pathway: by sequence model
